Pathway figure: Fragment of the gene network, containing genes associated with PIN1 and genes related to the auxin signaling pathway
Paper: The auxin signaling pathway to its PIN transporters: insights based on a meta-analysis of auxin-induced transcriptomes. V.V. Kovrizhnykh, et al. Vavilovskii Zhurnal Genet Selektsii. 2021 Feb;25(1):39-45. PMC8627910, F2
Candidate Homo sapiens genes, from OCR of the figure and alias matching: COPA, PIN1, LRP1

Caption: Red circles denote genes traditionally related to the auxin signaling pathway. Grey – genes identified in meta-analysis, for which direct or indirect links to PIN1 were found in String. The color of the link reflects what kind of data String used for the creation of interaction. Yellow links are based on textmining; black – on co-expression data, blue – on protein homology, pink – on proteinprotein interactions.
